Reaction: Adenylosuccinate synthetase + Guanosine 5'-O-[S-(4-bromo-2,3-dioxobutyl)thio]phosphate <-> Enzyme-ligand complex (SABIO-RK)

Escherichia coli: adenylosuccinate synthase (EC 6.3.4.4), purA (P0A7D4). Source: Involvement of arginine 143 in nucleotide substrate binding at the active site of adenylosuccinate synthetase from Escherichia coli (PMID 8703905).
  Guanosine 5'-O-[S-(4-bromo-2,3-dioxobutyl)thio]phosphate + Adenylosuccinate synthetase => Enzyme-ligand complex